CCDC130: innate immunity interactions
Curated in InnateDB. Organism: Homo sapiens.

- CCDC130 interacts with ZNF165 (physical association). pull down, T cell, embryonic kidney cell line, PMID 16189514; affinity chromatography technology, PMID 16189514